MNXR180348: TR_met472_c_p

Reaction: indol-3-ylacetothiohydroxamate-O-sulfonate (MNXM1372489) [side 1] = indol-3-ylacetothiohydroxamate-O-sulfonate (MNXM1372489) [side 2]
Mass and charge balanced. Transport between compartments.
Compounds:
- indol-3-ylacetothiohydroxamate-O-sulfonate (MNXM1372489; seedM:cpd24359), C10H8N2O4S2, charge -2, SMILES O=S(=O)([O-])O[N-]C(=S)CC1=CNC2=CC=CC=C12

The same reaction in each source database:
- ModelSEED rxn33625 (TR_met472_c_p): indol-3-ylacetothiohydroxamate-O-sulfonate [inside] = indol-3-ylacetothiohydroxamate-O-sulfonate [outside]
